Tetrahydrofolate interconversion in Streptococcus agalactiae serotype III (strain NEM316)

Class: One-carbon metabolism

Member: Formate--tetrahydrofolate ligase, gene fhs (gbs1089), UniProt Q8E5E3, EC 6.3.4.3
  (6S)-5,6,7,8-tetrahydrofolate + formate + ATP = (6R)-10-formyltetrahydrofolate + ADP + phosphate [RHEA:20221]
  Evidence for the pathway: by sequence model
Member: Bifunctional protein FolD, gene folD (gbs0540), UniProt Q8E6M3, EC 1.5.1.5, 3.5.4.9
  (6R)-5,10-methylene-5,6,7,8-tetrahydrofolate + NADP(+) = (6R)-5,10-methenyltetrahydrofolate + NADPH [RHEA:22812]
  (6R)-5,10-methenyltetrahydrofolate + H2O = (6R)-10-formyltetrahydrofolate + H(+) [RHEA:23700]
  Function: Catalyzes the oxidation of 5,10-methylenetetrahydrofolate to 5,10-methenyltetrahydrofolate and then the hydrolysis of 5,10-methenyltetrahydrofolate to 10-formyltetrahydrofolate.
  Evidence for the pathway: by sequence model
Member: Serine hydroxymethyltransferase, gene glyA (gbs1106), UniProt Q8E5C6, EC 2.1.2.1
  (6R)-5,10-methylene-5,6,7,8-tetrahydrofolate + glycine + H2O = (6S)-5,6,7,8-tetrahydrofolate + L-serine [RHEA:15481]
  Cofactors: pyridoxal 5'-phosphate
  Location: Cytoplasm
  Evidence for the pathway: by sequence model
